MNXR154242: Acyl CoA dehydrogenase vaccenyl CoA

Reaction: Trans cis octadeca 2 11 dienoyl CoA (MNXM1094429) + FADH2 (MNXM1105762) = FAD (MNXM1364149) + Vaccenyl coenzyme A (MNXM4868)
Not balanced or not checked.

The same reaction in each source database:
- BiGG ACOAD22f (Acyl CoA dehydrogenase vaccenyl CoA): Flavin adenine dinucleotide reduced + Trans cis octadeca 2 11 dienoyl CoA = Flavin adenine dinucleotide oxidized + Vaccenyl coenzyme A
